Organism: Rhodospirillum centenum (strain ATCC 51521 / SW)

Sub-pathway: L-arginine from L-ornithine and carbamoyl phosphate
Step 2 of 3: Argininosuccinate synthase, gene argG (RC1_2886), UniProt B6IVD0, EC 6.3.4.5
  L-citrulline + L-aspartate + ATP = 2-(N(omega)-L-arginino)succinate + AMP + diphosphate + H(+) [RHEA:10932]
  Location: Cytoplasm
  Evidence for the pathway: by sequence model

Sub-pathway: N(2)-acetyl-L-ornithine from L-glutamate
Step 2 of 4: Acetylglutamate kinase, gene argB (RC1_2288), UniProt B6IPH3, EC 2.7.2.8
  N-acetyl-L-glutamate + ATP = N-acetyl-L-glutamyl 5-phosphate + ADP [RHEA:14629]
  Location: Cytoplasm
  Evidence for the pathway: by sequence model

Pathway: L-arginine biosynthesis (amino-acid biosynthesis) in Rhodospirillum centenum (strain ATCC 51521 / SW).
